EC 3.5.1.2: glutaminase (BRENDA) (part 5 of 10)
Reaction: L-glutamine + H2O = L-glutamate + NH3

IC50 (continued):
- 0.0117 mM for 5-[(6Z)-13-(3,5-dihydroxy-4-methylcyclohexa-1,4-dien-1-yl)tridec-6-en-1-yl]benzene-1,3-diol (isoform KGA, at pH 8.6 and 37°C); Homo sapiens [Lee 2014]
- 0.0119 mM for 5-[(8Z)-15-(3,5-dihydroxy-4-methylcyclohexa-1,4-dien-1-yl)pentadec-8-en-1-yl]benzene-1,3-diol (isoform KGA, at pH 8.6 and 37°C); Homo sapiens [Lee 2014]
- 0.012 mM for N-[5-[4-(5-amino-1,3,4-thiadiazol-2-yl)butyl]-1,3,4-thiadiazol-2-yl]-2-phenylpropanamide (in 45 mM phosphate buffer (pH 8.2), at 22°C); Homo sapiens [Shukla 2012]
- 0.0134 mM for 5-[(8Z)-15-(3-hydroxy-5-methoxycyclohexa-1,4-dien-1-yl)pentadec-8-en-1-yl]benzene-1,3-diol (isoform KGA, at pH 8.6 and 37°C); Homo sapiens [Lee 2014]
- 0.0139 mM for 5-[(6Z)-13-(3,5-dihydroxy-4-methylcyclohexa-1,4-dien-1-yl)tridec-6-en-1-yl]-2-methylbenzene-1,3-diol (isoform KGA, at pH 8.6 and 37°C); Homo sapiens [Lee 2014]
- 0.0144 mM for 5-[14-(3-hydroxy-5-methoxycyclohexa-1,4-dien-1-yl)tetradecyl]benzene-1,3-diol (isoform KGA, at pH 8.6 and 37°C); Homo sapiens [Lee 2014]
- 0.015 mM for N-[5-[2-(5-amino-1,3,4-thiadiazol-2-yl)ethyl]-1,3,4-thiadiazol-2-yl]-2-phenylacetamide (in 45 mM phosphate buffer (pH 8.2), at 22°C); Homo sapiens [Shukla 2012]
- 0.0175 mM for 5-[(8Z)-15-(3,5-dihydroxy-4-methylcyclohexa-1,4-dien-1-yl)pentadec-8-en-1-yl]-2-methylbenzene-1,3-diol (isoform KGA, at pH 8.6 and 37°C); Homo sapiens [Lee 2014]
- 0.02 mM for 2-phenylbenzo[d] isoxazol-3(2H)-one (pH and temperature not specified in the publication); Mus musculus [Thomas 2013]
- 0.022 mM for N-[5-[4-(5-amino-1,3,4-thiadiazol-2-yl)butyl]-1,3,4-thiadiazol-2-yl]-2-cyclohexylacetamide (in 45 mM phosphate buffer (pH 8.2), at 22°C); Homo sapiens [Shukla 2012]
- 0.0231 mM for (2R)-1-(2-formyl-3,6-dihydroxy-5-methoxycyclohexa-1,4-dien-1-yl)tridecan-2-yl acetate (isoform GAB, at pH 8.6 and 37°C); Homo sapiens [Lee 2014]
- 0.0251 mM for (2R)-1-(2-hydroxy-5-methoxy-3,6-dioxocyclohexa-1,4-dien-1-yl)pentadecan-2-yl acetate (isoform GAB, at pH 8.6 and 37°C); Homo sapiens [Lee 2014]
- 0.026 mM for N-[2-(diethylamino)ethyl]-5-[5-[(phenylacetyl)amino]-1,3,4-thiadiazol-2-yl]pentanamide (in 45 mM phosphate buffer (pH 8.2), at 22°C); Homo sapiens [Shukla 2012]
- 0.0317 mM for (2R)-1-[3-(acetyloxy)-6-hydroxy-5-methoxycyclohexa-1,4-dien-1-yl]tridecan-2-yl acetate (isoform GAB, at pH 8.6 and 37°C); Homo sapiens [Lee 2014]
- 0.0325 mM for 2-methoxy-6-tridecylcyclohexa-2,5-diene-1,4-dione (isoform GAB, at pH 8.6 and 37°C); Homo sapiens [Lee 2014]
- 0.0367 mM for 5-[(7Z)-13-(3-hydroxy-5-methoxyphenyl)tridec-7-en-1-yl]-2-methylcyclohexa-1,4-diene-1,3-diol (isoform KGA, at pH 8.6 and 37°C); Homo sapiens [Lee 2014]
- 0.041 mM for 4-hydroxy-2-methoxy-6-(2-oxopentadecyl)cyclohexa-2,5-dien-1-yl acetate (isoform KGA, at pH 8.6 and 37°C); Homo sapiens [Lee 2014]
- 0.048 mM for N-[4-(dimethylamino)benzyl]-5-[5-[(phenylacetyl)amino]-1,3,4-thiadiazol-2-yl]pentanamide (in 45 mM phosphate buffer (pH 8.2), at 22°C); Homo sapiens [Shukla 2012]
- 0.05 mM for (2R)-1-(2-formyl-3,6-dihydroxy-5-methoxycyclohexa-1,4-dien-1-yl)tridecan-2-yl acetate (isoform KGA, at pH 8.6 and 37°C); Homo sapiens [Lee 2014]
- 0.05 mM for (2R)-1-(2-hydroxy-5-methoxy-3,6-dioxocyclohexa-1,4-dien-1-yl)pentadecan-2-yl acetate (IC50 above 0.05 mM, isoform KGA, at pH 8.6 and 37°C); Homo sapiens [Lee 2014]
- 0.05 mM for (2R)-1-(2-hydroxy-5-methoxy-3,6-dioxocyclohexa-1,4-dien-1-yl)tridecan-2-yl acetate (isoform GAB, at pH 8.6 and 37°C); Homo sapiens [Lee 2014]
- 0.05 mM for (2R)-1-[3-(acetyloxy)-6-hydroxy-5-methoxycyclohexa-1,4-dien-1-yl]tridecan-2-yl acetate (isoform KGA, at pH 8.6 and 37°C); Homo sapiens [Lee 2014]
- 0.05 mM for (2S)-1-(5-methoxycyclohexa-1,4-dien-1-yl)heptan-2-ol (isoform GAB, at pH 8.6 and 37°C); Homo sapiens [Lee 2014]
- 0.05 mM for 2-hydroxy-5-methoxy-3-tridecylcyclohexa-2,5-diene-1,4-dione (isoform GAB, at pH 8.6 and 37°C); Homo sapiens [Lee 2014]
- 0.05 mM for 2-methoxy-6-pentadecylcyclohexa-2,5-diene-1,4-dione (isoform GAB, at pH 8.6 and 37°C); Homo sapiens [Lee 2014]
- 0.05 mM for 2-methyl-5-[(7Z)-tridec-7-en-1-yl]cyclohexa-1,4-diene-1,3-diol (isoform GAB, at pH 8.6 and 37°C); Homo sapiens [Lee 2014]
- 0.0524 mM for 3-[(2S)-2-hydroxypentadecyl]-5-methoxycyclohexa-2,5-dien-1-ol (isoform KGA, at pH 8.6 and 37°C); Homo sapiens [Lee 2014]
- 0.0527 mM for (2S)-1-(5-methoxycyclohexa-1,4-dien-1-yl)heptan-2-ol (isoform KGA, at pH 8.6 and 37°C); Homo sapiens [Lee 2014]
- 0.0598 mM for 2-methyl-5-[(7Z)-tridec-7-en-1-yl]cyclohexa-1,4-diene-1,3-diol (isoform KGA, at pH 8.6 and 37°C); Homo sapiens [Lee 2014]
- 0.0599 mM for 6-diazo-5-oxo-L-norleucine (isoform KGA, at pH 8.6 and 37°C); Homo sapiens [Lee 2014]
- 0.061 mM for N-[5-(2-[[2-(5-amino-1,3,4-thiadiazol-2-yl)ethyl]sulfinyl]ethyl)-1,3,4-thiadiazol-2-yl]-2-phenylacetamide (in 45 mM phosphate buffer (pH 8.2), at 22°C); Homo sapiens [Shukla 2012]
- 0.0636 mM for bis-2-(5-phenylacetimido-1,2,4-thiadiazol-2-yl) ethyl sulfide (isoform GAB, at pH 8.6 and 37°C); Homo sapiens [Lee 2014]
- 0.069 mM for (2R)-1-[3-(acetyloxy)-6-hydroxy-5-methoxycyclohexa-1,4-dien-1-yl]pentadecan-2-yl acetate (isoform KGA, at pH 8.6 and 37°C); Homo sapiens [Lee 2014]
- 0.07 mM for 5-[(7Z)-15-(3-hydroxy-5-methoxyphenyl)pentadec-7-en-1-yl]-2-methylcyclohexa-1,4-diene-1,3-diol (isoform KGA, at pH 8.6 and 37°C); Homo sapiens [Lee 2014]
- 0.073 mM for 5-[(7Z)-pentadec-7-en-1-yl]cyclohexa-1,4-diene-1,3-diol (isoform KGA, at pH 8.6 and 37°C); Homo sapiens [Lee 2014]
- 0.0765 mM for 5-[(7Z)-tridec-7-en-1-yl]cyclohexa-1,4-diene-1,3-diol (isoform KGA, at pH 8.6 and 37°C); Homo sapiens [Lee 2014]
- 0.0769 mM for 2-methyl-5-[(7Z)-pentadec-7-en-1-yl]cyclohexa-1,4-diene-1,3-diol (isoform KGA, at pH 8.6 and 37°C); Homo sapiens [Lee 2014]
- 0.088 mM for bis-2-(5-phenylacetimido-1,2,4,thiadiazol-2-yl)ethyl sulfide (pH 8.5, temperature not specified in the publication, isozyme GLS2); Homo sapiens [DeLaBarre 2011]
- 0.1 mM for 2-phenyl isoindolin-1-one (IC50 above 0.1 mM, pH and temperature not specified in the publication); Mus musculus [Thomas 2013]
- 0.1 mM for 5,5'-(sulfanediyldiethane-2,1-diyl)bis(1,3,4-thiadiazol-2-amine) (in 45 mM phosphate buffer (pH 8.2), at 22°C); Homo sapiens [Shukla 2012]
- 0.1 mM for 5-[5-[(phenylacetyl)amino]-1,3,4-thiadiazol-2-yl]-N-[4-(trifluoromethyl)benzyl]pentanamide (IC50 above 0.1 mM, in 45 mM phosphate buffer (pH 8.2), at 22°C); Homo sapiens [Shukla 2012]
- 0.1 mM for Berberine (IC50 above 0.1 mM, pH and temperature not specified in the publication); Mus musculus [Thomas 2013]
- 0.1 mM for bis-2-(5-phenylacetimido-1,2,4,thiadiazol-2-yl)ethyl sulfide (pH 8.5, temperature not specified in the publication, GAC mutant F322S/F318Y and GAC mutant Y394L); Homo sapiens [DeLaBarre 2011]
- 0.1 mM for Mn2+; Escherichia coli [Brown 2008]
- 0.1 mM for N-(2-aminoethyl)-5-[5-[(phenylacetyl)amino]-1,3,4-thiadiazol-2-yl]pentanamide (IC50 above 0.1 mM, in 45 mM phosphate buffer (pH 8.2), at 22°C); Homo sapiens [Shukla 2012]
- 0.1 mM for N-[4-[4-(5-amino-1,3,4-thiadiazol-2-yl)butyl]-1,3-thiazol-2-yl]-2-phenylacetamide (IC50 above 0.1 mM, in 45 mM phosphate buffer (pH 8.2), at 22°C); Homo sapiens [Shukla 2012]
- 0.1 mM for N-[5-[4-(5-amino-1,3,4-thiadiazol-2-yl)butyl]-1,3,4-thiadiazol-2-yl]-3-phenylpropanamide (IC50 above 0.1 mM, in 45 mM phosphate buffer (pH 8.2), at 22°C); Homo sapiens [Shukla 2012]
- 0.1 mM for N-[5-[4-(5-amino-1,3,4-thiadiazol-2-yl)butyl]-1,3-thiazol-2-yl]-2-phenylacetamide (IC50 above 0.1 mM, in 45 mM phosphate buffer (pH 8.2), at 22°C); Homo sapiens [Shukla 2012]
- 0.1 mM for N-benzyl-5-[5-[(phenylacetyl)amino]-1,3,4-thiadiazol-2-yl]pentanamide (IC50 above 0.1 mM, in 45 mM phosphate buffer (pH 8.2), at 22°C); Homo sapiens [Shukla 2012]
- 0.1 mM for N-methyl-5-[5-[(phenylacetyl)amino]-1,3,4-thiadiazol-2-yl]-N-[2-(pyrrolidin-1-yl)ethyl]pentanamide (IC50 above 0.1 mM, in 45 mM phosphate buffer (pH 8.2), at 22°C); Homo sapiens [Shukla 2012]
- 0.1 mM for norsanguinarine (IC50 above 0.1 mM, pH and temperature not specified in the publication); Mus musculus [Thomas 2013]
- 0.2 mM for Mg2+; Escherichia coli [Brown 2008]
- 0.5 mM for (2R)-1-(2-hydroxy-5-methoxy-3,6-dioxocyclohexa-1,4-dien-1-yl)tridecan-2-yl acetate (IC50 above 0.05 mM, isoform KGA, at pH 8.6 and 37°C); Homo sapiens [Lee 2014]
- 0.5 mM for 2-hydroxy-5-methoxy-3-tridecylcyclohexa-2,5-diene-1,4-dione (IC50 above 0.05 mM, isoform KGA, at pH 8.6 and 37°C); Homo sapiens [Lee 2014]
- 0.5 mM for 2-methoxy-6-pentadecylcyclohexa-2,5-diene-1,4-dione (IC50 above 0.05 mM, isoform KGA, at pH 8.6 and 37°C); Homo sapiens [Lee 2014]
- 0.5 mM for 2-methoxy-6-tridecylcyclohexa-2,5-diene-1,4-dione (IC50 above 0.05 mM, isoform KGA, at pH 8.6 and 37°C); Homo sapiens [Lee 2014]
- 0.7-1.3 mM for Mn2+; Bacillus subtilis, Escherichia coli [Brown 2008]
- 1.7-5.5 mM for Mg2+; Bacillus subtilis, Escherichia coli [Brown 2008]
- 17.2-17.4 mM for PO43-; Escherichia coli [Brown 2008]
- 20 mM for Ngamma-methyl-L-glutamine (37°C, pH 7.5); Escherichia coli [Prokop 2009]
- 24 mM for Ngamma-ethyl-L-glutamine (37°C, pH 7.5); Escherichia coli [Prokop 2009]
- 35 mM for Ngamma,Ngamma-dimethyl-L-glutamine (37°C, pH 7.5); Escherichia coli [Prokop 2009]
- 39 mM for Ngamma,Ngamma-diethyl-L-glutamine (37°C, pH 7.5); Escherichia coli [Prokop 2009]

KM:
- Michaelis-Menten kinetics; Lacticaseibacillus rhamnosus, Sporosarcina pasteurii, Bacillus licheniformis [Weingand-Ziade 2003, Klein 2002, Sinsuwan 2012]
- effect of pH on Km-value; Escherichia coli [Hartman 1971]
- glutaminase activity steady-state enzyme kinetics of TrpG and the AS complex, generated by mixing the recombinant TrpE and TrpGD subunits; Thermotoga maritima [List 2012]
- kinetics, overview; Homo sapiens [Cassago 2012]
- 0.003 mM for 2-oxo-succinamate (pH 7.2, 30°C); Mus musculus [Jaisson 2009]
- 0.0053 mM for L-glutamine; Pseudomonas chlororaphis subsp. aurantiaca [Lebedeva 1995]
- 0.012 mM for 5-methoxy-2,5-dioxopentanoic acid (pH 7.2, 30°C); Mus musculus [Jaisson 2009]
- 0.017 mM for 2-oxo-succinamate (pH 8.5, 30°C); Mus musculus [Jaisson 2009]
- 0.1 mM for L-asparagine (mutant Q63E, pH 7.5, 37°C); Helicobacter pylori [Maggi 2015]
- 0.104 mM for L-glutamine (pH 9.0, 70°C); Geobacillus thermodenitrificans [Shah 2019]
- 0.11 mM for L-glutamine; Pseudomonas aeruginosa [Soda 1972]
- 0.14 mM for succinamate (pH 8.5, 30°C); Mus musculus [Jaisson 2009]
- 0.18 mM for L-glutamine; Pseudomonas aeruginosa [Soda 1972]
- 0.195 mM for 2-oxo-glutaramate (pH 8.5, 30°C); Mus musculus [Jaisson 2009]
- 0.23 mM for L-asparagine (mutant M121C/T169M, cooperative kinetic toward L-Asn, Hill coefficient 1.7, pH 7.5, 37°C); Helicobacter pylori [Maggi 2015]
- 0.23 mM for succinamate (pH 7.2, 30°C); Mus musculus [Jaisson 2009]
- 0.24 mM for L-glutamine (pH 11.0, 70°C); Bacillus sp. (in: Bacteria) [Kumar 2012]
- 0.25 mM for L-asparagine (mutant M121C, cooperative kinetic toward L-Asn, Hill coefficient 1.5, pH 7.5, 37°C); Helicobacter pylori [Maggi 2015]
- 0.25 mM for L-asparagine (mutant T169M, cooperative kinetic toward L-Asn, Hill coefficient 1.8, pH 7.5, 37°C); Helicobacter pylori [Maggi 2015]
- 0.29 mM for L-asparagine (wild-type, pH 7.5, 37°C); Helicobacter pylori [Maggi 2015]
- 0.38 mM for L-glutamine (polyacrylic acid-Cu2+-immobilized enzyme, at pH 8.0 and 50°C); Trichoderma reesei [Karahan 2014]
- 0.4 mM for L-glutamine (pH 8.5, temperature not specified in the publication, GAC mutant Y394L); Homo sapiens [DeLaBarre 2011]
- 0.42 mM for Gln; Escherichia coli [Hartman 1971]
- 0.49 mM for L-glutamine (free enzyme, at pH 8.0 and 50°C); Trichoderma reesei [Karahan 2014]
- 0.71 mM for L-Theanine (glutaminase B); Pseudomonas aeruginosa [Oshima 1976]
- 0.92 mM for D-theanine (glutaminase B); Pseudomonas aeruginosa [Oshima 1976]
- 1.27 mM for Glutaramate (pH 8.5, 30°C); Mus musculus [Jaisson 2009]
- 1.4 mM for L-glutamine (pH 8.5, temperature not specified in the publication, wild-type GAC); Homo sapiens [DeLaBarre 2011]
- 1.48 mM for Glutaramate (pH 7.2, 30°C); Mus musculus [Jaisson 2009]
- 1.9 mM for L-glutamine (pH 8.5, temperature not specified in the publication, isozyme GLS1); Homo sapiens [DeLaBarre 2011]
- 10 mM for gamma-thiomethyl glutamate; Escherichia coli [Hartman 1971]
- 109.5 mM for glutamine (Km apparent, no Michaelis-Menten kinetics); Anabaena sp. [Zhou 2008a]
- 11 mM for L-glutamine (mutant enzyme Y191F); Micrococcus luteus [Yano 2006]
- 12 mM for gamma-glutamyl hydrazide; Escherichia coli [Hartman 1971]
- 12.2 mM for L-glutamine (1 mol/l NaCl present); Synechocystis sp. PCC 6803 [Zhou 2008b]
- 14 mM for Gln (in presence of 10 mM phosphate); Rattus norvegicus [Haser 1985]
- 14 mM for L-glutamine (native enzyme, T-acetate buffer, pH 8.0); Rattus norvegicus [Kenny 2003]
- 15 mM for gamma-glutamyl hydroxamate (pH 9.0, at 37ºC, NH2OH as co-substrate); Sporosarcina pasteurii [Klein 2002]
- 17 mM for L-glutamine (pH 9.0, at 37ºC, NH2OH as co-substrate); Sporosarcina pasteurii [Klein 2002]
- 19.5 mM for glutamine (Km apparent, no Michaelis-Menten kinetics); Anabaena sp. [Zhou 2008a]
- 2 mM for Gln; Rattus norvegicus [Ardawi 1984]
- 2.07 mM for Gln (in presence of 50 mM phosphate); Rattus norvegicus [Michalik 1992]
- 2.1 mM for L-gamma-Gln-methyl ester (glutaminase B); Pseudomonas aeruginosa [Oshima 1976]
- 2.3 mM for L-glutamine (pH 7.5, 30°C, full-length enzyme, in presence of 2.6 M NaCl); Micrococcus luteus [Yoshimune 2004]
- 2.42 mM for Gln (without phosphate); Rattus norvegicus [Michalik 1992]
- 2.5 mM for L-glutamine (pH 8.5, temperature not specified in the publication, GAC mutant F322S/F318Y); Homo sapiens [DeLaBarre 2011]
- 2.6 mM for Gln (in presence of 10 mM phosphate); Rattus norvegicus [Michalik 1992]
- 2.6 mM for L-Gln; Rattus norvegicus [Michalik 1992]
- 2.63 mM for Gln (in presence of 100 mM phosphate); Rattus norvegicus [Michalik 1992]
- 2.8 mM for L-glutamate (pH 7.0, 37°C); Streptomyces sp. [Desai 2016]
- 2.9 mM for Glu; Escherichia coli [Hartman 1971]
- 200 mM for L-gamma-glutamyl-L-Ala (glutaminase B); Pseudomonas aeruginosa [Oshima 1976]
- 21 mM for Gln (soluble enzyme form); Rattus norvegicus [McGivan 1980]
- 23 mM for gamma-thioethyl glutamate; Escherichia coli [Hartman 1971]
- 23.7 mM for L-glutamine (mutant G261A); Escherichia coli [Brown 2008]
- 24 mM for L-Asn (pH 9.0, at 37ºC, H2O as co-substrate); Sporosarcina pasteurii [Klein 2002]
- 26 mM for L-glutamine (brain, soluble PAG, 37°C, pH 8.6); Homo sapiens [Roberg 2010]
- 26.6 mM for L-glutamine (Km apparent, no Michaelis-Menten enzyme); Synechocystis sp. PCC 6803 [Zhou 2008b]
- 27.6 mM for L-glutamine; Bacillus subtilis [Brown 2008]
- 3 mM for L-glutamine (lower than, soluble and membrane-associated N-PAG, 37°C, pH 8.6); Homo sapiens [Roberg 2010]
- 3.3 mM for gamma-glutamyl methylamide; Escherichia coli [Hartman 1971]
- 3.3 mM for L-glutamine (recombinant enzyme with N-terminal and C-terminal deletions, T-phosphate buffer, pH 8.0); Rattus norvegicus [Kenny 2003]
- 3.6 mM for L-glutamine (recombinant enzyme with N-terminal deletion, T-phosphate buffer, pH 8.0); Rattus norvegicus [Kenny 2003]
- 3.7 mM for L-glutamine (pH 7.5, 30°C, protease-cleaved large enzyme fragment, in presence of 2.6 M NaCl); Micrococcus luteus [Yoshimune 2004]
- 3.8 mM for L-glutamine (pH 7.5, 30°C, protease-cleaved large enzyme fragment, in absence of NaCl); Micrococcus luteus [Yoshimune 2004]
- 30.6 mM for L-glutamine; Escherichia coli [Brown 2008]
- 4 mM for L-glutamine (brain, membrane-associated PAG, 37°C, pH 8.6); Homo sapiens [Roberg 2010]
- 4 mM for L-glutamine (pH 8.5, temperature not specified in the publication, isozyme GLS2); Homo sapiens [DeLaBarre 2011]
- 4.1 mM for Gln (in presence of 100 mM phosphate); Homo sapiens [Snodgrass 1984]
- 4.4 mM for Gln; Rattus norvegicus [Nelson 1992]
- 4.4 mM for L-Gln (glutaminase I); Micrococcus luteus [Moriguchi 1994]
- 4.5 mM for L-glutamine (pH 7.0, 30°C); Aspergillus flavus [Abu-Tahon 2019]
- 4.5 mM for L-glutamine (pH 7.0, 37°C); Aspergillus oryzae [Bazaraa 2016]
- 4.5 mM for L-glutamine (pH 7.5, 37°C); Limosilactobacillus reuteri [Jeon 2009]
- 4.8 mM for glutamine (at 50ºC, pH 7.0); Lacticaseibacillus rhamnosus [Weingand-Ziade 2003]
- 4.8 mM for L-Asn; Acinetobacter glutaminasificans [Holcenberg 1985]
- 46.4 mM for L-glutamine (wild-type, cooperative kinetic toward L-Gln, Hill coefficient 2.0, pH 7.5, 37°C); Helicobacter pylori [Maggi 2015]
- 460 mM for L-glutamine (mutant enzyme Y191T); Micrococcus luteus [Yano 2006]
- 5 mM for Gln (in presence of 150 mM phosphate); Rattus norvegicus [Haser 1985]
- 5.74 mM for L-glutamine (pH not specified in the publication, temperature not specified in the publication); Aspergillus fumigatus [Dutta 2015]
- 5.8 mM for L-Gln; Acinetobacter glutaminasificans [Holcenberg 1985]
- 50 mM for gamma-ethyl glutamate; Escherichia coli [Hartman 1971]
- 500 mM for L-Glutamic acid (pH 9.0, at 37ºC, NH2OH as co-substrate); Sporosarcina pasteurii [Klein 2002]
- 6 mM for Gln (membrane-bound enzyme form); Rattus norvegicus [McGivan 1980]
- 6.1 mM for L-glutamine (pH 7.5, 30°C, full-length enzyme, in absence of NaCl); Micrococcus luteus [Yoshimune 2004]
- 6.2 mM for L-glutamine (mutant enzyme E160D); Micrococcus luteus [Yano 2006]
- 6.25 mM for L-glutamine (at pH 7.5 and 35°C); Bacillus cereus [Singh 2013]
- 6.4 mM for L-glutamine (recombinant enzyme with N-terminal and C-terminal deletions, T-acetate buffer, pH 8.0); Rattus norvegicus [Kenny 2003]
- 6.5 mM for L-Gln (glutaminase II); Micrococcus luteus [Moriguchi 1994]
- 6.6 mM for L-glutamine (wild-type enzyme); Micrococcus luteus [Yano 2006]
- 6.7 mM for D-gamma-Gln-methylester (glutaminase B); Pseudomonas aeruginosa [Oshima 1976]
- 64 mM for gamma-methyl glutamate; Escherichia coli [Hartman 1971]
- 7.3 mM for L-glutamine; Escherichia coli [Brown 2008]
- 7.6 mM for L-glutamine; Bacillus subtilis [Brown 2008]
- 7.9 mM for L-glutamine (recombinant enzyme with N-terminal deletion, T-acetate buffer, pH 8.0); Rattus norvegicus [Kenny 2003]
- 76.5 mM for L-glutamine (mutant Q63E, cooperative kinetic toward L-Gln, Hill coefficient 2.3, pH 7.5, 37°C); Helicobacter pylori [Maggi 2015]
- 8.1 mM for L-glutamine (native enzyme, T-phosphate buffer, pH 8.0); Rattus norvegicus [Kenny 2003]
- 8.5 mM for L-glutamine (mutant Q162A); Escherichia coli [Brown 2008]
- 83 mM for D-glutamine (pH 9.0, at 37ºC, H2O as co-substrate); Sporosarcina pasteurii [Klein 2002]
- 9.5 mM for L-glutamine (pH 9.0, at 37ºC, H2O as co-substrate); Sporosarcina pasteurii [Klein 2002]
- for L-glutamate (7.5 mol/l, pH and temperature not specified in this publication); Penicillium palitans [Ali 2009]

kcat:
- effect of pH on turnover number; Escherichia coli [Hartman 1971]
- 0.222 s-1 for L-glutamine (at pH 7.5 and 35°C); Bacillus cereus [Singh 2013]
- 0.87 s-1 for 2-oxo-succinamate (pH 8.5, 30°C); Mus musculus [Jaisson 2009]
- 0.96 s-1 for L-glutamine (mutant enzyme E160D); Micrococcus luteus [Yano 2006]
- 1.15 s-1 for 2-oxo-succinamate (pH 7.2, 30°C); Mus musculus [Jaisson 2009]
- 1.4 s-1 for L-glutamine (mutant enzyme Y191T); Micrococcus luteus [Yano 2006]
- 10 s-1 for L-glutamine (pH 8.5, temperature not specified in the publication, isozyme GLS1); Homo sapiens [DeLaBarre 2011]
- 101 s-1 for L-glutamine; Escherichia coli [Brown 2008]
- 1260 s-1 for gamma-thiomethyl glutamate; Escherichia coli [Hartman 1971]
- 1270 s-1 for Gln; Escherichia coli [Hartman 1971]
- 128 s-1 for L-glutamine (pH 7.5, 30°C, full-length enzyme, in presence of 2.6 M NaCl); Micrococcus luteus [Yoshimune 2004]
- 13.95 s-1 for L-asparagine (mutant M121C/T169M, pH 7.5, 37°C); Helicobacter pylori [Maggi 2015]
- 134.5 s-1 for 5-methoxy-2,5-dioxopentanoic acid (pH 7.2, 30°C); Mus musculus [Jaisson 2009]
- 1373 s-1 for L-glutamine (pH 7.5, 30°C, full-length enzyme, in absence of NaCl); Micrococcus luteus [Yoshimune 2004]
- 14 s-1 for gamma-glutamyl hydrazide; Escherichia coli [Hartman 1971]
- 14.5 s-1 for L-glutamine (mutant Q63E, pH 7.5, 37°C); Helicobacter pylori [Maggi 2015]
- 1400 s-1 for L-glutamine (wild-type enzyme); Micrococcus luteus [Yano 2006]
- 1606 s-1 for L-asparagine (at pH 9.0 and 50°C); Aspergillus sojae [Ito 2013]
- 17.5 s-1 for 2-oxo-glutaramate (pH 8.5, 30°C); Mus musculus [Jaisson 2009]
- 19.2 s-1 for L-asparagine (wild-type, pH 7.5, 37°C); Helicobacter pylori [Maggi 2015]
- 2 s-1 for succinamate (pH 7.2, 30°C); Mus musculus [Jaisson 2009]
- 2.1 s-1 for L-glutamine (wild-type, pH 7.5, 37°C); Helicobacter pylori [Maggi 2015]
- 2.5 s-1 for L-glutamine (pH 8.5, temperature not specified in the publication, isozyme GLS2); Homo sapiens [DeLaBarre 2011]
- 2.8 s-1 for succinamate (pH 8.5, 30°C); Mus musculus [Jaisson 2009]
- 20 s-1 for L-glutamine (pH 8.5, temperature not specified in the publication, GAC mutant Y394L); Homo sapiens [DeLaBarre 2011]
- 212 s-1 for gamma-glutamyl-hydroxamate; Escherichia coli [Hartman 1971]
- 22 s-1 for L-glutamine (pH 8.5, temperature not specified in the publication, wild-type GAC); Homo sapiens [DeLaBarre 2011]
- 296 s-1 for gamma-glutamyl methoxyamide; Escherichia coli [Hartman 1971]
- 300 s-1 for gamma-thioethyl glutamate; Escherichia coli [Hartman 1971]
- 36 s-1 for gamma-ethyl glutamate; Escherichia coli [Hartman 1971]
- 38.6 s-1 for L-glutamine; Bacillus subtilis [Brown 2008]
- 4.1 s-1 for Glutaramate (pH 7.2, 30°C); Mus musculus [Jaisson 2009]
- 4.83 s-1 for L-asparagine (mutant M121C, pH 7.5, 37°C); Helicobacter pylori [Maggi 2015]
- 40 s-1 for L-glutamine (pH 8.5, temperature not specified in the publication, GAC mutant F322S/F318Y); Homo sapiens [DeLaBarre 2011]
- 403.3 s-1 for L-glutamine (pH 7.5, 30°C, full-length enzyme, in presence of 2.6 M NaCl); Micrococcus luteus [Yoshimune 2004]
- 4790 s-1 for Gly-Gln (at pH 9.0 and 50°C); Aspergillus sojae [Ito 2013]
- 49.9 s-1 for L-glutamine (mutant Q161A); Escherichia coli [Brown 2008]
- 5080 s-1 for Glu; Escherichia coli [Hartman 1971]
- 57 s-1 for L-glutamine (mutant enzyme Y191F); Micrococcus luteus [Yano 2006]
- 6.53 s-1 for L-asparagine (mutant Q63E, pH 7.5, 37°C); Helicobacter pylori [Maggi 2015]
- 6249 s-1 for L-glutamine (at pH 9.0 and 50°C); Aspergillus sojae [Ito 2013]
- 645 s-1 for gamma-methyl glutamate; Escherichia coli [Hartman 1971]
- 67.7 s-1 for L-glutamine; Bacillus subtilis [Brown 2008]
- 7.4 s-1 for L-asparagine (mutant T169M, pH 7.5, 37°C); Helicobacter pylori [Maggi 2015]
- 79.9 s-1 for L-glutamine (mutant Q162A); Escherichia coli [Brown 2008]
- 8 s-1 for gamma-glutamyl methylamide; Escherichia coli [Hartman 1971]
- 8.8 s-1 for Glutaramate (pH 8.5, 30°C); Mus musculus [Jaisson 2009]
- 821.7 s-1 for L-glutamine (pH 7.5, 30°C, protease-cleaved large enzyme fragment, in presence of 2.6 M NaCl); Micrococcus luteus [Yoshimune 2004]
- 873.3 s-1 for L-glutamine (pH 7.5, 30°C, protease-cleaved large enzyme fragment, in absence of NaCl); Micrococcus luteus [Yoshimune 2004]
- 91.4 s-1 for L-glutamine; Escherichia coli [Brown 2008]

References:
[Holcenberg 1985] Holcenberg, J.S. Glutaminase from Acinetobacter glutaminsificans (1985), Methods Enzymol., 113, 257-263.
[Haser 1985] Haser, W.G.; Shaphiro, R.A.; Curthoys, N.P. Comparison of the phosphate-dependent glutaminase obtained from rat brain and kidney (1985), Biochem. J., 229, 399-408.
[Snodgrass 1984] Snodgrass, P.J.; Lund, P. Allosteric properties of phosphate-activated glutaminase of human liver mitochondria (1984), Biochim. Biophys. Acta, 798, 21-27.
[Ardawi 1984] Ardawi, M.S.M.; Newsholme, E.A. Intracellular localization and properties of phosphate-dependent glutaminase in rat mesenteric lymph nodes (1984), Biochem. J., 217, 289-296.
[McGivan 1980] McGivan, J.D.; Lacey, J.H.; Joseph, S.K. Localization and some properties of phosphate-dependent glutaminase in disrupted liver mitochondria (1980), Biochem. J., 192, 537-542.
[Oshima 1976] Oshima, M.; Yamamoto, T.; Soda, K. Further characterization of glutaminase isoenzymes from Pseudomonas aeruginosa (1976), Agric. Biol. Chem., 40, 2251-2256.
[Hartman 1971] Hartman, S.C. Glutaminases and gamma-glutamyltransferases (1971), The Enzymes, 3rd Ed. (Boyer, P. D. , ed. ), 4, 79-100.
[Moriguchi 1994] Moriguchi, M.; Sakai, K.; Tateyama, R.; Furuta, Y.; Wakayama, M. Isolation and characterization of salt-tolerant glutaminases from marine Micrococcus luteus K-3 (1994), J. Ferment. Bioeng., 77, 621-625.
[Nelson 1992] Nelson, D.; Rumsey, W.L.; Erecinska, M. Glutamine catabolism by heart muscle. Properties of phosphate-activated glutaminase (1992), Biochem. J., 282, 559-564.
[Michalik 1992] Michalik, M.; Nelson, J.; Erecinska, M. Glutamate production in islets of Langerhans: properties of phosphate-activated glutaminase (1992), Metabolism, 41, 1319-1326.
[Weingand-Ziade 2003] Weingand-Ziade, A.; Gerber-Decombaz, C.; Affolter, M. Functional characterization of a salt- and thermotolerant glutaminase from Lactobacillus rhamnosus (2003), Enzyme Microb. Technol., 32, 862-867.
[Klein 2002] Klein, M.; Kaltwasser, H.; Jahns, T. Isolation of a novel, phosphate-activated glutaminase from Bacillus pasteurii (2002), FEMS Microbiol. Lett., 206, 63-67.
[Kenny 2003] Kenny, J.; Bao, Y.; Hamm, B.; Taylor, L.; Toth, A.; Wagers, B.; Curthoys, N.P. Bacterial expression, purification, and characterization of rat kidney-type mitochondrial glutaminase (2003), Protein Expr. Purif., 31, 140-148.
[Soda 1972] Soda, K.; Oshima, M.; Yamamoto, T. Purification and properties of isozymes of glutaminase from Pseudomonas aeruginosa (1972), Biochem. Biophys. Res. Commun., 46, 1278-1284.
[Lebedeva 1995] Lebedeva, Z.I.; Berezov, T.T. Molecular and catalytic properties of bacterial glutamin-(asparagin-)ase (1995), Vestn. Akad. Med. Nauk SSSR, 2, 57-61.
[Yoshimune 2004] Yoshimune, K.; Yamashita, R.; Masuo, N.; Wakayama, M.; Moriguchi, M. Digestion by serine proteases enhances salt tolerance of glutaminase in the marine bacterium Micrococcus luteus K-3 (2004), Extremophiles, 8, 441-446.
[Yano 2006] Yano, S.; Kamemura, A.; Yoshimune, K.; Moriguchi, M.; Yamamoto, S.; Tachiki, T.; Wakayama, M. Analysis of essential amino acid residues for catalytic activity of glutaminase from Micrococcus luteus K-3 (2006), J. Biosci. Bioeng., 102, 362-364.
[Brown 2008] Brown, G.; Singer, A.; Proudfoot, M.; Skarina, T.; Kim, Y.; Chang, C.; Dementieva, I.; Kuznetsova, E.; Gonzalez, C.F.; Joachimiak, A.; Savchenko, A.; Yakunin, A.F. Functional and structural characterization of four glutaminases from Escherichia coli and Bacillus subtilis (2008), Biochemistry, 47, 5724-5735.
[Zhou 2008a] Zhou, J.X.; Zhou, J.; Yang, H.M.; Chen, M.; Huang, F. Characterization of two glutaminases from the filamentous cyanobacterium Anabaena sp. PCC 7120 (2008), FEMS Microbiol. Lett., 289, 241-249.
[Zhou 2008b] Zhou, J.; Zhou, J.; Yang, H.; Yan, C.; Huang, F. Characterization of a sodium-regulated glutaminase from cyanobacterium Synechocystis sp. PCC 6803 (2008), Sci. China C Life Sci., 51, 1066-1075.
[Jeon 2009] Jeon, J.; Lee, H.; So, J. Glutaminase activity of Lactobacillus reuteri KCTC3594 and expression of the activity in other Lactobacillus spp. by introduction of the glutaminase gene (2009), Afr. J. Microbiol. Res., 3, 605-609.
[Jaisson 2009] Jaisson, S.; Veiga-da-Cunha, M.; Van Schaftingen, E. Molecular identification of omega-amidase, the enzyme that is functionally coupled with glutamine transaminases, as the putative tumor suppressor Nit2 (2009), Biochimie, 91, 1066-1071.
[Roberg 2010] Roberg, B.A.; Torgner, I.A.; Kvamme, E. Kinetics of a novel isoform of phosphate activated glutaminase (PAG) in SH-SY5Y neuroblastoma cells (2010), Neurochem. Res., 35, 875-880.
[Ali 2009] Ali, T.; Ali, N.; Mohamed, L. Glutamine amidohydrolase from Penicillium politans NRC 510 (2009), Pol. J. Food Nutr. Sci., 59, 211-217.
[Prokop 2009] Prokop, M.; Czarnecka, J.; Milewska, M. Ngamma-alkyl derivatives of L-glutamine as inhibitors of glutamine-utilizing enzymes (2009), Z. Naturforsch. C, 64, 631-636.
[Kumar 2012] Kumar, L.; Singh, B.; Adhikari, D.K.; Mukherjee, J.; Ghosh, D. A temperature and salt-tolerant L-glutaminase from Gangotri region of uttarakhand himalaya: enzyme purification and characterization (2012), Appl. Biochem. Biotechnol., 166, 1723-1735.
[DeLaBarre 2011] DeLaBarre, B.; Gross, S.; Fang, C.; Gao, Y.; Jha, A.; Jiang, F.; Song J, J.; Wei, W.; Hurov, J.B. Full-length human glutaminase in complex with an allosteric inhibitor (2011), Biochemistry, 50, 10764-10770.
[List 2012] List, F.; Bocola, M.; Haeger, M.C.; Sterner, R. Constitutively active glutaminase variants provide insights into the activation mechanism of anthranilate synthase (2012), Biochemistry, 51, 2812-2818.
[Cassago 2012] Cassago, A.; Ferreira, A.P.; Ferreira, I.M.; Fornezari, C.; Gomes, E.R.; Greene, K.S.; Pereira, H.M.; Garratt, R.C.; Dias, S.M.; Ambrosio, A.L. Mitochondrial localization and structure-based phosphate activation mechanism of glutaminase C with implications for cancer metabolism (2012), Proc. Natl. Acad. Sci. USA, 109, 1092-1097.
[Sinsuwan 2012] Sinsuwan, S.; Yongsawatdigul, J.; Chumseng, S.; Yamabhai, M. Efficient expression and purification of recombinant glutaminase from Bacillus licheniformis (GlsA) in Escherichia coli (2012), Protein Expr. Purif., 83, 52-58.
[Singh 2013] Singh, P.; Banik, R.M. Biochemical characterization and antitumor study of L-glutaminase from Bacillus cereus MTCC 1305 (2013), Appl. Biochem. Biotechnol., 171, 522-531.
[Ito 2013] Ito, K.; Hanya, Y.; Koyama, Y. Purification and characterization of a glutaminase enzyme accounting for the majority of glutaminase activity in Aspergillus sojae under solid-state culture (2013), Appl. Microbiol. Biotechnol., 97, 8581-8590.
[Karahan 2014] Karahan, M.; Karakus, E.; Buelbuel, D.; Ataci, N. Immobilization of glutaminase enzyme from Hypocria jecorina on polyacrylic acid: preparation and biochemical characterization (2014), Artif. Cells Nanomed. Biotechnol., 42, 262-267.
[Thomas 2013] Thomas, A.G.; Rojas, C.; Tanega, C.; Shen, M.; Simeonov, A.; Boxer, M.B.; Auld, D.S.; Ferraris, D.V.; Tsukamoto, T.; Slusher, B.S. Kinetic characterization of ebselen, chelerythrine and apomorphine as glutaminase inhibitors (2013), Biochem. Biophys. Res. Commun., 438, 243-248.
[Shukla 2012] Shukla, K.; Ferraris, D.V.; Thomas, A.G.; Stathis, M.; Duvall, B.; Delahanty, G.; Alt, J.; Rais, R.; Rojas, C.; Gao, P.; Xiang, Y.; Dang, C.V.; Slusher, B.S.; Tsukamoto, T. Design, synthesis, and pharmacological evaluation of bis-2-(5-phenylacetamido-1,2,4-thiadiazol-2-yl)ethyl sulfide (BPTES) analogs as glutaminase inhibitors (2012), J. Med. Chem., 55, 10551-10563.
[Lee 2014] Lee, Y.Z.; Yang, C.W.; Chang, H.Y.; Hsu, H.Y.; Chen, I.S.; Chang, H.S.; Lee, C.H.; Lee, J.C.; Kumar, C.R.; Qiu, Y.Q.; Chao, Y.S.; Lee, S.J. Discovery of selective inhibitors of glutaminase-2, which inhibit mTORC1, activate autophagy and inhibit proliferation in cancer cells (2014), Oncotarget, 5, 6087-6101.
[Dutta 2015] Dutta, S.; Ghosh, S.; Pramanik, S. L-asparaginase and L-glutaminase from Aspergillus fumigatus WL002 Production and some physicochemical properties (2015), Appl. Biochem. Microbiol., 51, 425-431 .
[Bazaraa 2016] Bazaraa, W.; Alian, A.; El-Shimi, N.; Mohamed, R. Purification and characterization of extracellular glutaminase from Aspergillus oryzae NRRL 32567 (2016), Biocatal. Agricult. Biotechnol., 6, 76-81 .
[Desai 2016] Desai, S.; Chopra, S.; Hungund, B. Production, purification and characterization of L-glutaminase from Streptomyces sp. isolated from soil (2016), J. Appl. Pharm. Sci., 6, 100-105 .
[Abu-Tahon 2019] Abu-Tahon, M.A.; Isaac, G.S. Purification, characterization and anticancer efficiency of L-glutaminase from Aspergillus flavus (2019), J. Gen. Appl. Microbiol., 65, 284-292 .
[Maggi 2015] Maggi, M.; Chiarelli, L.R.; Valentini, G.; Scotti, C. Engineering of Helicobacter pylori L-asparaginase characterization of two functionally distinct groups of mutants (2015), PLoS ONE, 10, e0117025 .
[Shah 2019] Shah, L.; Nadeem, M.; Khan, J.; Zeyadi, M.; Zamzami, M.; Mohammed, K. Recombinant L-glutaminase obtained from Geobacillus thermodenitrificans DSM-465 characterization and in silico elucidation of conserved structural domains (2019), RSC Adv., 9, 4258-4267 .